Tbx21: innate immunity interactions
Curated in InnateDB. Organism: Mus musculus.

- Gata3 interacts with Tbx21 (physical association). anti tag coimmunoprecipitation, epithelial cell, embryonic kidney cell line, PMID 15662016; coimmunoprecipitation, thymocyte, PMID 15662016; two hybrid, epithelial cell, ovary cell line, PMID 20211142
- Ifng interacts with Tbx21 (physical association; Ifng dna). chromatin immunoprecipitation assays, T-helper 1 cell, PMID 19818655; chromatin immunoprecipitation assays, T-helper 1 cell, PMID 17195845; chromatin immunoprecipitation assay, helper T cell, PMID 15684054; chromatin immunoprecipitation assay, T cell, PMID 21151104; chromatin immunoprecipitation assay, T cell, PMID 21623380
- Il2 interacts with Tbx21 (transcriptional regulation; Il2 dna). chromatin immunoprecipitation assay, T-helper 1 cell, PMID 16275766; pull down, PMID 16275766
- Il4 interacts with Tbx21 (physical association; Il4 dna). chromatin immunoprecipitation assays, T-helper 1 cell, PMID 17195845
- Itk interacts with Tbx21 (physical association). anti tag coimmunoprecipitation, epithelial cell, embryonic kidney cell line, PMID 15662016
- Pcgf2 interacts with Tbx21 (physical association; Tbx21 dna). chromatin immunoprecipitation assay, T-helper 2 cell, PMID 21624129
- Pdcd1 interacts with Tbx21 (physical association; Pdcd1 dna). chromatin immunoprecipitation assay, T cell, PMID 21623380
- Rela interacts with Tbx21 (physical association). anti bait coimmunoprecipitation, T-helper 1 cell, PMID 16275766
- Rorc interacts with Tbx21 (transcriptional regulation; Rorc dna). chromatin immunoprecipitation assay, T cell, PMID 21151104
- Runx1 interacts with Tbx21 (physical association). anti bait coimmunoprecipitation, epithelial cell, embryonic kidney cell line, PMID 21151104
- Stat4 interacts with Tbx21 (physical association; Tbx21 dna). chromatin immunoprecipitation assay, T-helper 1 cell, spleen, PMID 20620946
- Tbx21 interacts with Alx4 (physical association). two hybrid, epithelial cell, ovary cell line, PMID 20211142
- Tbx21 interacts with Dlx1 (physical association). two hybrid, epithelial cell, ovary cell line, PMID 20211142
- Tbx21 interacts with Gsc (physical association). two hybrid, epithelial cell, ovary cell line, PMID 20211142
- Tbx21 interacts with Nfatc2 (physical association). anti bait coimmunoprecipitation, epithelial cell, embryonic kidney cell line, PMID 15684054
- Tbx21 interacts with Pax9 (physical association). two hybrid, epithelial cell, ovary cell line, PMID 20211142
- Tbx21 interacts with Runx3 (physical association). anti bait coimmunoprecipitation, epithelial cell, embryonic kidney cell line, PMID 21151104
- Tbx21 interacts with Stat5a (physical association; Tbx21 dna). chromatin immunoprecipitation assay, T cell, PMID 21516110
- Tbx21 interacts with Stat5b (physical association; Tbx21 dna). chromatin immunoprecipitation assay, T cell, PMID 21516110
- Tbx21 interacts with Tead4 (physical association). two hybrid, epithelial cell, ovary cell line, PMID 20211142
- Tbx21 interacts with Tlx3 (physical association). two hybrid, epithelial cell, ovary cell line, PMID 20211142